Szappanos2011_GeneticInteractionNetwork_YeastMetabolism (BioModels MODEL1107190000): Oxidative Phosphorylation
Organism: Saccharomyces cerevisiae
19 reactions and 75 genes.

1. ATP synthase Golgi Apparatus (ATPS3g), EC 3.6.3.14
   3 H [cytosol] + ADP [Golgi_Apparatus] + Phosphate [Golgi_Apparatus] → ATP [Golgi_Apparatus] + 2 H [Golgi_Apparatus] + H2O [Golgi_Apparatus]
   Genes: VMA2 and VMA1 and VMA3 and VMA8 and VMA7 and VMA16 and VMA10 and VMA5 and VMA6 and STV1 and VMA4 and VMA11 and VMA13

2. ATP synthase mitochondrial (ATPS3m), EC 3.6.3.14
   3 H [cytosol] + ADP [mitochondria] + Phosphate [mitochondria] → ATP [mitochondria] + 2 H [mitochondria] + H2O [mitochondria]
   Genes: (ATP8 and ATP6 and OLI1 and ATP1 and ATP3 and ATP16 and INH1 and ATP5 and ATP17 and ATP2 and ATP7 and ATP14 and ATP18 and ATP4 and ATP15) or (ATP8 and ATP6 and OLI1 and ATP1 and ATP3 and ATP16 and INH1 and ATP5 and TIM11 and ATP17 and ATP2 and ATP7 and ATP14 and ATP18 and ATP19 and ATP4 and ATP15 and ATP20)

3. ATP synthase vacuole (ATPS3v), EC 3.6.3.14
   3 H [cytosol] + ADP [vacuole] + Phosphate [vacuole] → ATP [vacuole] + 2 H [vacuole] + H2O [vacuole]
   Genes: VMA2 and VMA1 and VMA3 and VMA8 and VMA7 and VMA16 and VMA10 and VMA5 and VMA6 and VPH1 and VMA4 and VMA11 and VMA13

4. formate dehydrogenase cytosolicmitochondrial (FDNG), EC 1.2.2.1
   Formate [cytosol] + H [cytosol] + Ubiquinone 6 [mitochondria] → CO2 [cytosol] + Ubiquinol 6 [mitochondria]

5. fumarase (FUM), EC 4.2.1.2
   Fumarate + H2O ⇌ L Malate  (cytosol)
   Genes: FUM1

6. malate dehydrogenase (MDH), EC 1.1.1.37
   L Malate + Nicotinamide adenine dinucleotide ⇌ H + Nicotinamide adenine dinucleotide reduced + Oxaloacetate  (cytosol)
   Genes: MDH2

7. malate dehydrogenase peroxisomal (MDHp), EC 1.1.1.37
   L Malate + Nicotinamide adenine dinucleotide ⇌ H + Nicotinamide adenine dinucleotide reduced + Oxaloacetate  (peroxisome)
   Genes: MDH3

8. NADH dehydrogenase cytosolicmitochondrial (NADH2_u6cm), EC 1.6.99.3
   H [cytosol] + Nicotinamide adenine dinucleotide reduced [cytosol] + Ubiquinone 6 [mitochondria] → Nicotinamide adenine dinucleotide [cytosol] + Ubiquinol 6 [mitochondria]
   Genes: NDE1 or NDE2

9. NADH dehydrogenase mitochondrial (NADH2_u6m), EC 1.6.99.3
   H + Nicotinamide adenine dinucleotide reduced + Ubiquinone 6 → Nicotinamide adenine dinucleotide + Ubiquinol 6  (mitochondria)
   Genes: NDI1 or ACP1

10. inorganic diphosphatase (PPA), EC 3.6.1.1
   H2O + Diphosphate → H + 2 Phosphate  (cytosol)
   Genes: IPP1

11. inorganic diphosphatase (PPAm), EC 3.6.1.1
   H2O + Diphosphate → H + 2 Phosphate  (mitochondria)
   Genes: PPA2

12. succinate dehydrogenase ubiquinone 6 mitochondrial (SUCD3_u6m), EC 1.3.5.1
   Flavin adenine dinucleotide reduced + Ubiquinone 6 ⇌ Flavin adenine dinucleotide oxidized + Ubiquinol 6  (mitochondria)
   Genes: (SDH4 and SDH3 and SDH1 and SDH2) or (SDH3 and SDH1 and SDH2 and SHH4) or (SDH4 and SDH1 and SDH2 and SHH3) or (SDH4 and SDH9 and SDH3 and SDH2)

13. Cytochrome c peroxidase mitochondrial (CCP2m)
   2 Ferrocytochrome c + Hydrogen peroxide → 2 Ferricytochrome c + 2 H2O  (mitochondria)
   Genes: (CCP1 and CYC1) or (CCP1 and CYC7)

14. ubiquinol 6 cytochrome c reductase (CYOR_u6m), EC 1.10.2.2
   2 Ferricytochrome c [mitochondria] + 1.5 H [mitochondria] + Ubiquinol 6 [mitochondria] → 1.5 H [cytosol] + 2 Ferrocytochrome c [mitochondria] + Ubiquinone 6 [mitochondria]
   Genes: ((COB and COR1 and QCR7 and RIP1 and QCR6 and QCR9 and QCR10 and QCR8 and CYT1 and QCR2) and CYC7) or ((COB and COR1 and QCR7 and RIP1 and QCR6 and QCR9 and QCR10 and QCR8 and CYT1 and QCR2) and CYC1)

15. cytochrome c oxidase mitochondrial (CYOOm), EC 1.9.3.1
   4 Ferrocytochrome c [mitochondria] + 6 H [mitochondria] + O2 [mitochondria] → 6 H [cytosol] + 4 Ferricytochrome c [mitochondria] + 2 H2O [mitochondria]
   Genes: ((COX1 and COX2 and COX3 and COX9 and COX4 and COX13 and COX6 and COX12 and COX8 and COX7 and COX5A) and CYC7) or ((COX1 and COX2 and COX3 and COX9 and COX4 and COX13 and COX6 and COX12 and COX8 and COX7 and COX5A) and CYC1) or ((COX1 and COX2 and COX3 and COX9 and COX4 and COX13 and COX6 and COX5B and COX12 and COX8 and COX7) and CYC1) or ((COX1 and COX2 and COX3 and COX9 and COX4 and COX13 and COX6 and COX5B and COX12 and COX8 and COX7) and CYC7)

16. fumarate reductase (FRDm), EC 1.3.99.1
   Flavin adenine dinucleotide reduced + Fumarate → Flavin adenine dinucleotide oxidized + Succinate  (mitochondria)
   Genes: OSM1

17. succinate dehydrogenase (SUCD1m), EC 1.3.99.1
   Flavin adenine dinucleotide oxidized + Succinate ⇌ Flavin adenine dinucleotide reduced + Fumarate  (mitochondria)
   Genes: (SDH3 and SDH1 and SDH2 and SHH4) or (SDH4 and SDH1 and SDH2 and SHH3) or (SDH4 and SDH9 and SDH3 and SDH2) or (SDH4 and SDH3 and SDH1 and SDH2)

18. fumarase mitochondrial (FUMm), EC 4.2.1.2
   Fumarate + H2O ⇌ L Malate  (mitochondria)
   Genes: FUM1

19. malate dehydrogenase mitochondrial (MDHm), EC 1.1.1.37
   L Malate + Nicotinamide adenine dinucleotide ⇌ H + Nicotinamide adenine dinucleotide reduced + Oxaloacetate  (mitochondria)
   Genes: MDH1

Genes: VMA2, VMA1, VMA3, VMA8, VMA7, VMA16, VMA10, VMA5, VMA6, STV1, VMA4, VMA11, VMA13, ATP8, ATP6, OLI1, ATP1, ATP3, ATP16, INH1, ATP5, ATP17, ATP2, ATP7, ATP14, ATP18, ATP4, ATP15, TIM11, ATP19, ATP20, VPH1, CCP1, CYC1, CYC7, COX1, COX2, COX3, COX9, COX4, COX13, COX6, COX12, COX8, COX7, COX5A, COX5B, COB, COR1, QCR7, RIP1, QCR6, QCR9, QCR10, QCR8, CYT1, QCR2, OSM1, FUM1, MDH2, MDH1, MDH3, NDE1, NDE2, NDI1, ACP1, IPP1, PPA2, SDH3, SDH1, SDH2, SHH4, SDH4, SHH3, SDH9